Curated chemical-gene interactions, Comparative Toxicogenomics Database
Organism: Homo sapiens

Effects on cell and tissue processes:
- [12-Hydroxy-5,8,10,14-eicosatetraenoic Acid affects arachidonic acid metabolic process] which results in increased chemical synthesis of the compound, in Heart Ventricles, Myocytes, Cardiac, Cells, Cultured (PMID 25600587)
- [15-hydroxy-5,8,11,13-eicosatetraenoic acid affects arachidonic acid metabolic process] which results in increased chemical synthesis of the compound, in Heart Ventricles, Myocytes, Cardiac, Cells, Cultured (PMID 25600587)
- [5-hydroxy-6,8,11,14-eicosatetraenoic acid affects arachidonic acid metabolic process] which results in increased chemical synthesis of the compound, in Heart Ventricles, Myocytes, Cardiac, Cells, Cultured (PMID 25600587)

Compound: 14,15-dihydroxyeicosatrienoic acid (MeSH C107016)
